Pathway figure: Therapeutic effects can be monitored using DMR on scant cell populations
Paper: Probing Intracellular Biomarkers and Mediators of Cell Activation Using Nanosensors and Bioorthogonal Chemistry. Jered B. Haun, et al. ACS Nano. ;5(4):3204-3213. PMC3088084, F4
Automatic matches of the figure's words to Homo sapiens gene names (unchecked): EGFR, GRB2, PDK1, SAMD9L, MTOR

Caption: Therapeutic effects can be monitored using DMR on scant cell populations. (a) Gefitinib inhibits signaling via EGFR, ultimately leading to inhibition of the mTOR pathway and decreased cell growth. Rapamycin is a direct inhibitor of mTOR, leading to similar effects. (b,c) Three cell lines (A431, NCI-H1650, and A549) were treated with varying doses of gefitinib (1 to 1000 nM) or rapamycin (0.05 to 50 nM) for 12 h, and p-S6RP was used as a read-out of drug efficacy. (b) A431 and NCI-H1650 cell lines were highly sensitive to gefitinib, although the latter was only inhibited by 50%, and A549 cells were resistant. (d) Rapamycin inhibited all cell lines equally. Error bars represent the standard error from at least three μNMR measurements.
